Curated chemical-gene interactions, Comparative Toxicogenomics Database
Organism: Rattus norvegicus

The compound results in increased expression of mRNA:
- Cyp1a1 (PMID 15001395)

Effects on cell and tissue processes:
- the compound inhibits the reaction [trimethyltin results in increased positive regulation of apoptotic DNA fragmentation], in Cerebral Cortex, Astrocytes, Cells, Cultured (PMID 26459185)

Compound: indirubin-3'-monoxime (MeSH C474021)
